Organism: Homo sapiens
Source: CORUM
Cell line: HEK293-T cells
Purification: anti bait coimmunoprecipitation
Reference: PMID 9751730

Subunits (2):
- KDR (kinase insert domain receptor): Vascular endothelial growth factor receptor 2
- VEGFC (vascular endothelial growth factor C): Vascular endothelial growth factor C

Complex: KDR-VEGFC complex
VEGFC binds to the dimeric FLT4 (VEGFR3)-receptor and, with lower affinity, also to the dimeric KDR (VEGFR2)-receptor (PMID: 9751730; 12881528).
Synonyms: VEGFR2-VEGFC complex
Functions: angiogenesis; lymphangiogenesis; cell surface receptor protein tyrosine kinase signaling pathway; vascular endothelial growth factor signaling pathway; vascular endothelial growth factor receptor signaling pathway
Drugs: Regorafenib (BAY 73-4506) inhibits VEGFR2 and VEGFR3 autophosphorylation in serum-deprived HuVECs and HuLECs following stimulation with VEGF-A or VEGF-C (PMID: 27734608; 24347491).
